Predicted human protein complexes, hu.MAP 2.0, confidence level 2 of 5 (1 is the highest)

Complex 03803: SAR1A, SAR1B
Complex 03810: TBC1D22A, TBC1D22B
Complex 03816: TFIP11, PAXBP1, RSRC1
Complex 03821: HNRNPM, DHX9
Complex 03824: METTL22, KIN
Complex 03826: MAGEE1, EID2B, EID2
Complex 03842: MLLT1, AFF4
Complex 03850: SIGLEC10, SIGLEC16
Complex 03855: ZNF785, BEND3
Complex 03857: WIPF3, WIPF2, WIPF1, WASL
Complex 03862: RAD51D, XRCC2
Complex 03864: ALDH4A1, ACO2, ETFA, MSRA, PGM1, DBI, FH
Complex 03867: S100PBP, PCED1B
Complex 03868: MRTFB, FHL3
Complex 03869: HMGB1, SP100
Complex 03875: CCP110, CEP97
Complex 03881: SPECIALin_UniProt_but_no_gene, ENOPH1, NIT1
Complex 03893: FHIP1B, FHIP1A, HOOK1, HOOK3, AKTIP, HOOK2
Complex 03895: ACTG1, CLTA, FLNA, CLTB, CLTC
Complex 03896: NFKB2, REL
Complex 03900: ZNF75A, ZNF71, ZFP2
Complex 03909: LSM14B, SEMG2
Complex 03914: MAGEB10, MAGEB4, MAGEC2
Complex 03916: DNM3, DNM1, DNM2
Complex 03918: HK2, HK1
Complex 03927: S100A10, ANXA2
Complex 03930: ADAMTS12, SNRK
Complex 03933: DVL2, DVL3
Complex 03938: FAHD2A, FAHD2B
Complex 03946: ZC3H13, CBLL2, CBLL1, VIRMA, WTAP
Complex 03958: CETN2, XPC
Complex 03962: RAB3IL1, TMEM102, PPFIA3, RAB3IP
Complex 03963: KCNAB3, KCNAB1, KCNAB2
Complex 03974: PRAMEF17, PRAMEF10
Complex 03976: TNNI2, TNNC1
Complex 04001: SUV39H1, MAGEC1
Complex 04006: UQCRH, CYC1
Complex 04013: TSPAN33, PLEKHA7
Complex 04014: CBFA2T2, PRDM14, PRDM6
Complex 04019: LRRFIP2, LRRFIP1, MYO5C, MYO5B, TMOD1, FLII